A KEGG ortholog group

Pathways:
  Oxidative phosphorylation (map00190)
  Metabolic pathways (map01100)

Modules:
  Cytochrome o ubiquinol oxidase (M00417)

Name of this ortholog: cytochrome o ubiquinol oxidase subunit III
KEGG ortholog K02299
Symbol: cyoC

Genes in model organisms:
  Escherichia coli K-12 MG1655: cyoC
  Pseudomonas aeruginosa PAO1: cyoC

Cross-references:
  COG: COG1845
  GO: 0008827 0009486 0016682
  TC: 3.D.4.5

References:
  Chepuri V et al. The sequence of the cyo operon indicates substantial structural similarities between the cytochrome o ubiquinol oxidase of Escherichia coli and the aa3-type family of cytochrome c oxidases. J Biol Chem 265:11185-92 (1990) PMID:2162835
